Organism: Homo sapiens
Source: HTRIdb
Content: experimentally verified transcription factor binding to human genes, grouped by technique and paper

Electrophoretic Mobility Shift Assay, PMID 10527846 (1):
- OXTR (oxytocin receptor)

Transcription factor: MAFF (MAF bZIP transcription factor F)
